Regulon: MtlR regulon
Organism: Staphylococcus saprophyticus subsp. saprophyticus ATCC 15305
Source: RegPrecise 3
Regulator type: Transcription factor
Regulation mode: activator
Size: 4 genes in 1 operons
Method: comparative genomics reconstruction; positions are relative to the first gene's start codon
Biological process: Mannitol utilization
Effector: MtlA, mannitol-specific enzyme IICB PTS component; HPr, phosphocarrier protein
Regulator family: BglG
Regulator locus tag: SSP0727
Regulog: MtlR - Staphylococcaceae

Regulated operons:
- mtlF-mtlR-mtlA-mtlD. Site: TTGTCAAAGATACTGTGACAA at -106 (score 6.6). Genes: mtlF (SSP0728): mannitol specific PTS system, IIBC component; mtlR (SSP0727): transcriptional activator of mannitol operon, BglG family; mtlA (SSP0726): mannitol specific PTS system, IIA component; mtlD (SSP0725): mannitol-1-phosphate 5-dehydrogenase.
